Target: MC1R
Organism: Homo sapiens
Identifier: Q01726
Protein name: Melanocyte-stimulating hormone receptor

Regulation collected from pathway and interaction resources:
1. POMC (Pro-opiomelanocortin) activates MC1R [CellChatDB, CellPhoneDB, CellTalkDB, Fantom5, Guide2Pharma, HINT, HPMR, HPRD, KEGG, Ramilowski2015, SIGNOR, Wang, connectomeDB2020, iTALK, scConnect; PMID 10942578, 11041375, 12007532, 1516719, 7774675, 9058374, 19656324, 20371771]
2. ASIP (Agouti-signaling protein) inhibits MC1R [CellPhoneDB, CellTalkDB, Fantom5, HPMR, HPRD, KEGG, Ramilowski2015, SIGNOR, connectomeDB2020, iTALK; PMID 12851328, 9058374, 91, 14500544, 20371771]
3. AGRP (Agouti-related protein) inhibits (majority of sources) or activates MC1R [Cellinker, SIGNOR, Wang; PMID 14535656, 20371771]
4. GRK6 (G protein-coupled receptor kinase 6) inhibits MC1R [SIGNOR; PMID 15650023]
5. MRAP (Melanocortin-2 receptor accessory protein) inhibits MC1R [SIGNOR; PMID 19329486]
6. MRAP2 (Melanocortin-2 receptor accessory protein 2) inhibits MC1R [SIGNOR; PMID 19329486]
7. ZDHHC13 (Palmitoyltransferase ZDHHC13) activates MC1R [SIGNOR; PMID 28869973]
8. Signalling regulators without a cited paper, each inhibits MC1R: A1CF, ASPA, ATG5, ROPN1L [KEGG]
9. Signalling regulators without a cited paper, each activates MC1R: LCT [KEGG]
10. MITF (Microphthalmia-associated transcription factor) induces transcription of MC1R [ExTRI, GEREDB, TRRUST, DoRothEA confidence D; PMID 10623832, 12204775]

Intercellular roles and location: cell surface, extracellular, intracellular, plasma membrane, plasma membrane transmembrane, receptor, transmembrane